# C1b-C2b:*-*:C1b+C1c-C1b+C2c; C1c-C2c:*-*:C1a+C1b+C1b-C1a+C1b+C2b; O1a-O2b:*-P1b:C1b-C1b
KEGG reaction class RC02168 (atom-type changes at the reaction centre, the different atoms and the matched atoms)

Substrate-product pairs
Geranyl diphosphate / beta-Citronellol

Reactions
Geranyl diphosphate <=> beta-Citronellol (R08397)
